Relations of Homo sapiens MUC17 in Comparative Toxicogenomics Database, through Pathway Commons
This database curates links between chemicals and genes. Its gene-to-gene pairs are inferred by rule, often only because both genes are linked to the same chemical, so the cited papers may not show a direct effect.

MUC17 has its state changed by CXCL8 [PMID 25435355, 28238931]; HSPA1A [PMID 25435355, 31730894].
MUC17 is affected by 17beta-estradiol [PMID 31614463]; aflatoxin B1 [PMID 30157460]; benzo[a]pyrene [PMID 25435355, 27901495]; valproic acid [PMID 29154799].